Reaction: UDPgalactose + 1,2-Diacyl-3-beta-D-galactosyl-sn-glycerol <-> UDP + Digalactosyl-diacylglycerol (SABIO-RK)
Pathways: Glycerolipid metabolism; Metabolic pathways
KEGG Reaction: R04469